Caption: Mechanisms that underlie protection of AAV mice against age-related obesity and insulin resistance. Several signaling pathways in the livers of AAV mice contribute to the beneficial metabolic phenotype. The ChREBP-SCD1-Akt signaling pathway, activated by elevated hepatic G6P levels, leads to improved insulin signaling and glucose tolerance. The increases in the expression of the MA and GP shuttle systems that couple mitochondrial ATP synthesis to the regeneration of NAD+ confer insulin sensitivity and resistance to age-related obesity. The activation of the AMPK/SIRT1/PGC-1α pathway that leads to increased expression of mitochondrial ETC complexes and protect against age-related mitochondrial dysfunction has three components: (i) the increased expression of PGC-1α, a master regulator of mitochondrial biogenesis; (ii) PGC-1α activation via deacetylation by SIRT1 which is activated by elevated cellular concentrations of NAD+ and (iii) PGC-1α activation via phosphorylation by p-AMPK.
Paper: Mice expressing reduced levels of hepatic glucose-6-phosphatase-α activity do not develop age-related insulin resistance or obesity. Goo-Young Kim, et al. Hum Mol Genet. 2015 Sep 15;24(18):5115-5125. PMC4550813, F7
Pathway figure: Mechanisms that underlie protection of AAV mice against age-related obesity and insulin resistance
